Relations of Homo sapiens MOS in Comparative Toxicogenomics Database, through Pathway Commons

MOS is affected by (-)-epigallocatechin 3-gallate [PMID 31195006]; 4,4'-sulfonyldiphenol [PMID 31601247]; Resveratrol [PMID 23557933]; aflatoxin B1 [PMID 27153756]; arsenite(3-) [PMID 23974009]; atrazine [PMID 22378314]; benzo[a]pyrene [PMID 27901495]; bis(2-ethylhexyl) phthalate [PMID 31163220]; bisphenol A [PMID 31601247]; cadmium atom [PMID 35301059]; caffeine [PMID 31195006]; cisplatin [PMID 27514524]; dioxygen [PMID 17914565]; fulvestrant [PMID 31601247]; quercetin [PMID 27514524]; valproic acid [PMID 29154799].